(3R)-hydroxy-(21Z,24Z,27Z,30Z,33Z)-hexatriacontapentaenoyl-CoA (cpd40741) in ModelSEED biochemistry

formula C57H92N7O18P3S, charge -4; SMILES CC/C=C\C/C=C\C/C=C\C/C=C\C/C=C\CCCCCCCCCCCCCCCCC[C@@H](O)CC(=O)SCCNC(=O)CCNC(=O)[C@H](O)C(C)(C)COP(=O)([O-])OP(=O)([O-])OC[C@H]1O[C@@H](n2cnc3c(N)ncnc32)[C@H](O)[C@@H]1OP(=O)([O-])[O-]; InChIKey OWCSYUWJRXXMQT-KBHDNHGZSA-J

Synonyms: (3R,21Z,24Z,27Z,30Z,33Z)-3-hydroxyhexatriacontapentaenoyl-coenzyme A(4-); (R)-3-OH-C36:5(omega-3)-CoA(4-); (R)-3-hydroxy-(21Z,24Z,27Z,30Z,33Z)-hexatriacontapentaenoyl-CoA(4-); (R)-3-hydroxy-(21Z,24Z,27Z,30Z,33Z)-hexatriacontapentaenoyl-coenzyme A(4-); 3'-phosphonatoadenosine 5'-{3-[(3R)-3-hydroxy-4-({3-[(2-{[(3R,21Z,24Z,27Z,30Z,33Z)-3-hydroxyhexatriaconta-21,24,27,30,33-pentaenoyl]sulfanyl}ethyl)amino]-3-oxopropyl}amino)-2,2-dimethyl-4-oxobutyl] diphosphate}; D-3-hydroxy-(21Z,24Z,27Z,30Z,33Z)-hexatriacontapentaenoyl-CoA(4-)

ChEBI 76477

Formed in:
- NADPH + H+ + 3-oxo-(21Z,24Z,27Z,30Z,33Z)-hexatriacontapentaenoyl-CoA <=> NADP + (3R)-hydroxy-(21Z,24Z,27Z,30Z,33Z)-hexatriacontapentaenoyl-CoA (rxn51006)
Consumed in:
- (3R)-hydroxy-(21Z,24Z,27Z,30Z,33Z)-hexatriacontapentaenoyl-CoA <=> H2O + (2E,21Z,24Z,27Z,30Z,33Z)-hexatriacontahexaenoyl-CoA (rxn51007)